Possible Homo sapiens genes, matched automatically to the figure's text: APC, CTNNB1, NEK2, CCND1

Caption: Schematic model of NEK2 activates Wnt/β-catenin signaling pathway to modulate 5-FU chemosensitivity in CRC
Paper: NEK2 promotes cancer cell progression and 5-fluorouracil resistance via the Wnt/β-catenin signaling pathway in colorectal cancer. Facai Cui, et al. Discov Oncol. 2025 Dec;16(NA). PMC11953509, F7
Pathway figure: NEK2 promotes cancer cell progression and 5-fluorouracil resistance via the Wnt/Beta-catenin signaling pathway in colorectal cancer
